Reaction: geranylgeranyl-diphosphate hydratase (ent-8alpha-hydroxylabd-13-en-15-yl-diphosphate-forming)
KEGG reaction R11820
Also called: ent-8alpha-hydroxylabd-13-en-15-yl-diphosphate hydro-lyase

[Equation]
ent-8alpha-Hydroxylabd-13-en-15-yl diphosphate <=> Geranylgeranyl diphosphate + H2O

[Compounds]
* H2O (C00001, H2O)
* Geranylgeranyl diphosphate (C00353, C20H36O7P2)
* ent-8alpha-Hydroxylabd-13-en-15-yl diphosphate (C21656, C20H38O8P2)

[Substrate-product pairs]
* Geranylgeranyl diphosphate / ent-8alpha-Hydroxylabd-13-en-15-yl diphosphate (RC02988)

[Pathways]
* Diterpenoid biosynthesis (map00904)
* Biosynthesis of secondary metabolites (map01110)

[Enzymes]
* ent-8alpha-hydroxylabd-13-en-15-yl diphosphate synthase (EC 4.2.1.173)

[Orthologs]
* ent-8alpha-hydroxylabd-13-en-15-yl diphosphate synthase (CPS4, K22946)

[Cross-references]
* RHEA: 54651
